MNXR189995: CMP-N-acetylneuraminate:alpha-N-acetylneuraminyl-2,3-beta-D-galactoside alpha-2,8-N-acetylneuraminyltransferase

Reaction: CMP + a ganglioside GT1a (d18:1(4E)) = CMP-N-acetyl-beta-neuraminate + N-Acetylneuraminyl-D-galactosyl-N-acetyl-D-galactosaminyl-(N-acetylneuraminyl)-D-galactosyl-D-glucosylceramide
Not balanced or not checked.
Compounds:
- CMP (MNXM1103302; chebi:60377), C9H12N3O8P, charge -2, SMILES NC1=NC(=O)N([C@@H]2O[C@H](COP(=O)([O-])[O-])[C@@H](O)[C@H]2O)C=C1
- a ganglioside GT1a (d18:1(4E)) (MNXM5618; chebi:78447), C78H127N5O47*, charge -3, SMILES [*]C(=O)N[C@@H](CO[C@@H]1O[C@H](CO)[C@@H](O[C@@H]2O[C@H](CO)[C@H](O[C@@H]3O[C@H](CO)[C@H](O)[C@H](O[C@@H]4O[C@H](CO)[C@H](O)[C@H](O[C@]5(C(=O)[O-])C[C@H](O)[C@@H](NC(C)=O)[C@H]([C@H](O)[C@@H](CO)O[C@]6(C(=O)[O-])C[C@H](O)[C@@H](NC(C)=O)[C@H]([C@H](O)[C@H](O)CO)O6)O5)[C@H]4O)[C@H]3NC(C)=O)[C@H](O[C@]3(C(=O)[O-])C[C@H](O)[C@@H](NC(C)=O)[C@H]([C@H](O)[C@H](O)CO)O3)[C@H]2O)[C@H](O)[C@H]1O)[C@H](O)/C=C/CCCCCCCCCCCCC
- CMP-N-acetyl-beta-neuraminate (MNXM1103953; chebi:57812), C20H29N4O16P, charge -2, SMILES CC(=O)N[C@H]1[C@H]([C@H](O)[C@H](O)CO)O[C@](OP(=O)([O-])OC[C@H]2O[C@@H](N3C=CC(N)=NC3=O)[C@H](O)[C@@H]2O)(C(=O)[O-])C[C@@H]1O
- N-Acetylneuraminyl-D-galactosyl-N-acetyl-D-galactosaminyl-(N-acetylneuraminyl)-D-galactosyl-D-glucosylceramide (MNXM1104026; keggC:C04927), C67H113N4O39*, charge 0, SMILES [*]C(=O)N[C@@H](CO[C@@H]1O[C@H](CO)[C@@H](O[C@@H]2O[C@H](CO)[C@H](O[C@@H]3O[C@H](CO)[C@H](O)[C@H](O[C@@H]4O[C@H](CO)[C@H](O)[C@H](O[C@]5(C(=O)O)C[C@H](O)[C@@H](NC(C)=O)[C@H]([C@H](O)[C@H](O)CO)O5)[C@H]4O)[C@H]3NC(C)=O)[C@H](O[C@]3(C(=O)O)C[C@H](O)[C@@H](NC(C)=O)[C@H]([C@H](O)[C@H](O)CO)O3)[C@H]2O)[C@H](O)[C@H]1O)[C@H](O)/C=C/CCCCCCCCCCCCC
EC numbers: 2.4.99.-

The same reaction in each source database:
- KEGG R04660 (CMP-N-acetylneuraminate:alpha-N-acetylneuraminyl-2,3-beta-D-galactoside alpha-2,8-N-acetylneuraminyltransferase): CMP-N-acetylneuraminate + N-Acetylneuraminyl-D-galactosyl-N-acetyl-D-galactosaminyl-(N-acetylneuraminyl)-D-galactosyl-D-glucosylceramide <=> CMP + GT1a
